# Integrin alpha4-beta7 complex
Organism: Homo sapiens
Complex Portal accession: CPX-1823
Also called: alpha-4/beta-7 integrin complex; alpha4beta7 complex integrin; Lymphocyte homing receptor integrin alpha4beta7; Gut homing receptor complex; Peyer patches-specific homing receptor LPAM-1; LPAM-1
Assembly: Heterodimer

Cell adhesion, bi-directional signaling receptor which functions as a link between the extra-cellular matrix and the cytoskeleton. Receptor for the cell surface adhesion molecules MADCAM1, expressed by the vascular endothelium of the gastrointestinal tract, VCAM1 and fibronectin. It recognizes one or more domains within the alternatively spliced CS-1 region of fibronectin. Interactions involves the tripeptide L-D-T in MADCAM1, and L-D-V in fibronectin. Mediates lymphocyte migration and homing to gut-associated lymphoid tissue (GALT). Binds to a tripeptide L-D-I in HIV-1 gp120, thereby allowing the virus to enter GALT, which is thought to be the major trigger of AIDS disease.

Properties: Heterodimer of an alpha and a beta subunit. The alpha subunit is composed of an heavy and a light chain linked by a disulfide bond. The ligand-binding site forms in a region at the intersection of the integrin alpha-chain beta-propeller and the betaI domain, with the alpha chain being central in determining ligand specificity.

Gene Ontology: immune response in gut-associated lymphoid tissue (GO:0002387); transmembrane signaling receptor activity (GO:0004888); cell-matrix adhesion (GO:0007160); integrin-mediated signaling pathway (GO:0007229); integrin alpha4-beta7 complex (GO:0034669)

Components:
ITGA4 (Integrin alpha-4, UniProt P13612), 1 copy
ITGB7 (Integrin beta-7, UniProt P26010), 1 copy

Reactome: R-HSA-198927
PDB structures: 3v4p, 3v4v
ChEMBL targets: CHEMBL2095184
Evidence: physical interaction evidence used in manual assertion (ECO:0000353); intact:EBI-11471709
References: PMID 19693543, PMID 12297042, PMID 22232704